The Low Affinity Ca2+ Channel (LACC) Family (TC 1.A.81)

Transporter Classification Database family. Class 1: Channels/Pores; subclass 1.A: α-Type Channels. Superfamily: Tetraspan Junctional Complex Protein or MARVEL (4JC) Superfamily. 5 transport systems.

1.A.81.1.1  Low affinity Ca2+ influx system, Fig1p (Factor induced gene 1) (Muller et al., 2003; Ren et al., 2006) (298 aas; 4 TMSs). Involved in low affinity Ca2 influx during mating; required for membrane fusion during mating (Muller et al. 2003).
Example: Fig1p of Saccharomyces cerevisiae (P38224) [Yeast]
Substrates: calcium(2+)
Protein: FIG1 (P38224) - Factor-induced gene 1 protein - Saccharomyces cerevisiae (strain ATCC 204508 / S288c) (Baker's yeast) - 4 TMS - Membrane / Multi-pass membrane protein
PMIDs: 15087486, 7813418, 17322287, 17330950

1.A.81.2.1  Low affinity Ca2+ channel of 4 putative TMSs, Fig1. Localizes to the membrane destined for fusion during mating (Yang et al. 2011). Facilitates Ca2 +entry in mating cells in preparation for cell fusion (Yang et al., 2011).
Example: Fig1p of Candida albicans (Q59WR6) [Yeast]
Substrates: calcium(2+)
Protein: FIG1 (Q59WR6) - Potential low affinity Ca2+ influx system membrane protein - Candida albicans (strain SC5314 / ATCC MYA-2876) (Yeast) - 4 TMS

1.A.81.3.1  Low affinity Ca2+ influx (LACS) channel of the white head blight fungus; SUR7 superfamily. Required for normal growth and sexual development (Cavinder and Trail 2012).
Example: Fig1 of Gibberella zeae (Fusarium graminearum (pseudograminearum)) [Fungi]
Substrates: calcium(2+)
Protein: I3VPY1 - Factor-induced protein 1 - Gibberella zeae (Wheat head blight fungus) - 5 TMS

1.A.81.4.1  Fig1 protein (317aas; 4TMSs). Essential for fruiting body formation and ascus development (Cavinder and Trail 2012). Predicted to be a low affinity Ca2+ transporter. Plays a role in fusion of asexual spores, and its absence yields calcium-dependent lysis. It may regulate aspects of membrane merger and repair during cell fusion (Palma-Guerrero et al. 2015).
Example: Fig1 of Neurospora crassa (A7UX97) [Fungi]
Substrates: calcium(2+)
Protein: NCU10610 (A7UX97) - Predicted protein - Neurospora crassa (strain ATCC 24698 / 74-OR23-1A / CBS 708.71 / DSM 1257 / FGSC 987) - 4 TMS

1.A.81.4.2  Uncharacterized protein of 278 aas and 4 TMSs in a 1 + 3 TMS arrangement.
Example: UP of Botrytis tulipae
Protein: TGO16390.1 - hypothetical protein BTUL_0029g00810 - Botrytis tulipae - 4 TMS